Elf5 (MGI:MGI:1335079)
GO-CAM causal activity model. Organism: Mus musculus.

Annotated activities:
- Elf5 acts causally upstream of or within somatic stem cell population maintenance (occurs in trophectoderm) [PMID 24859262]
- Elf5 acts causally upstream of or within ectoderm development (results in development of extraembryonic ectoderm) [PMID 15829518]
- Elf5 acts causally upstream of or within mammary gland epithelial cell differentiation [PMID 16469767]
- Elf5 acts causally upstream of or within negative regulation of cell differentiation [PMID 24859262]
- Elf5 acts causally upstream of or within ectodermal cell fate commitment (occurs in extraembryonic ectoderm) [PMID 25446535]
Other statements:
- Elf5 (located in cytoplasm) [PMID 16469767]
- Elf5 (located in nucleus (part of mammary gland epithelium; part of epithelial cell)) [PMID 16469767]